MNXR121427: reaction in the MetaNetX namespace

Reaction: Noroxopluviine + an oxidized flavin + 2 H2O = 4'-O-methylnorbelladine + a reduced flavin + O2
Not balanced or not checked.
Compounds:
- Noroxopluviine (MNXM165027; chebi:182019), C16H17NO3, charge 0, SMILES COC1=CC2=C(C=C1O)CN1CCC3=CCC(=O)[C@@H]2[C@@H]31
- an oxidized flavin (MNXM729100; chebi:60531), C12H8N4O2*, charge -1, SMILES [*]N1C2=CC(C)=C(C)C=C2N=C2C(=O)[N-]C(=O)N=C21
- H2O (WATER; mnx:WATER), H2O, charge 0, SMILES [H]O[H]
- 4'-O-methylnorbelladine (MNXM4996; chebi:133993), C16H20NO3, charge 1, SMILES COC1=C(O)C=C(C[NH2+]CCC2=CC=C(O)C=C2)C=C1
- a reduced flavin (MNXM728238; chebi:62787), C12H11N4O2*, charge 0, SMILES [*]N1C2=CC(C)=C(C)C=C2NC2=C1NC(=O)NC2=O
- O2 (MNXM735438; chebi:15379), O2, charge 0, SMILES O=O
EC numbers: 1.14.19

The same reaction in each source database:
- MetaCyc RXN-18128: 4'-O-methylnorbelladine + dioxygen + a reduced [NADPH-hemoprotein reductase] => noroxopluviine + an oxidized [NADPH-hemoprotein reductase] + 2 H2O
